Pathway figure: Recombination Mediator Proteins: Misnomers That Are Key to Understanding the Genomic Instabilities in Cancer
Paper: Recombination Mediator Proteins: Misnomers That Are Key to Understanding the Genomic Instabilities in Cancer. Justin Courcelle, et al. Genes (Basel). 2022 Mar;13(3):437. PMC8950967, F3

Caption: Model of how the RecF pathway restores replication following disruption. ^, pyrimidine dimer; purple subunits, the tau complex, DNA polymerase III, and processivity factors of the replisome; green subunits, helicase-primase; Q, RecQ; J, RecJ: F, RecF; O, RecO; R, RecR; A, RecA. (A–H) Different RecF pathway gene products.
